B‐RA reduces DMQ/CoQ ratio and rescues the encephalopathic phenotype in Coq9 R239X mice
β‐RA reduces DMQ/CoQ ratio and rescues the encephalopathic phenotype in Coq9 R239X mice. Agustín Hidalgo‐Gutiérrez, et al. EMBO Mol Med. 2019 Jan;11(1):e9466. PMC6328940, Figure EV1

4‐HB = 4‐hydroxybenzoic acid; DMQ = demethoxyubiquinone or 2‐polyprenyl‐6‐methoxy‐3‐methyl‐1,4‐benzoquinone; DMeQ = 2‐polyprenyl‐5‐hydroxy‐6‐methoxy‐3‐methyl‐1,4‐benzoquinone; β‐RA = β‐resorcylic acid. The purple circle indicates the OH group present in the β‐RA and absent in the 4‐HB. The hydroxylation of DMQ is normally catalyzed by COQ7, which needs COQ9 for its stability and activity. This step is compromised in patients with defects in COQ7 or COQ9. The pathway is exampled with the production of CoQ10.

Automatic matches of the figure's words to Homo sapiens gene names (unchecked): COQ8B, COQ3, COQ5, COQ9, PPOX, COQ2, COQ7, COQ6, COQ10A, TRIM33, COQ4, TYR
